Pathway: spermidine biosynthesis
Organism: Xanthomonas oryzae pv. oryzae (strain KACC10331 / KXO85)

Class: Amine and polyamine biosynthesis

Sub-pathway: spermidine from putrescine
Step 1 of 1: Polyamine aminopropyltransferase, gene speE (XOO0219), UniProt Q5H6E7, EC 2.5.1.16
  S-adenosyl 3-(methylsulfanyl)propylamine + putrescine = S-methyl-5'-thioadenosine + spermidine + H(+) [RHEA:12721]
  Location: Cytoplasm
  Evidence for the pathway: by sequence model
